MNXR158366: S-Adenosyl-L-Methionine:Phosphatidyl-N-Methylethanolamine N-Methyltransferase

Reaction: Pe-Nme-Ld-Pool (MNXM1089018) + S-adenosyl-L-methionine (MNXM1363767) = Phosphatidyl-N-Dimethylethanolamine (MNXM1089019) + S-adenosyl-L-homocysteine (MNXM1102167) + H(+) (MNXM1)
Mass and charge balanced.
Compounds:
- Pe-Nme-Ld-Pool (MNXM1089018; biggM:M02686), C8H14NO8P*2, charge 0, SMILES [*]C(=O)OCC(COP(=O)(O)OCCNC)OC([*])=O
- S-adenosyl-L-methionine (MNXM1363767; chebi:59789), C15H23N6O5S, charge 1, SMILES C[S+](CC[C@H]([NH3+])C(=O)[O-])C[C@H]1O[C@@H](N2C=NC3=C2N=CN=C3N)[C@H](O)[C@@H]1O
- Phosphatidyl-N-Dimethylethanolamine (MNXM1089019; biggM:M02758), C9H16NO8P*2, charge 0, SMILES [*]C(=O)OCC(COP(=O)(O)OCCN(C)C)OC([*])=O
- S-adenosyl-L-homocysteine (MNXM1102167; chebi:57856), C14H20N6O5S, charge 0, SMILES NC1=NC=NC2=C1N=CN2[C@@H]1O[C@H](CSCC[C@H]([NH3+])C(=O)[O-])[C@@H](O)[C@H]1O
- H(+) (MNXM1; mnx:PROTON), H, charge 1, SMILES [H+]

The same reaction in each source database:
- BiGG HMR_0654 (S-Adenosyl-L-Methionine:Phosphatidyl-N-Methylethanolamine N-Methyltransferase): S-Adenosyl-L-homocysteine + H+ + Phosphatidyl-N-Dimethylethanolamine = S-Adenosyl-L-methionine + Pe-Nme-Ld-Pool
